# diphthine methyl ester acylhydrolase
KEGG reaction R11166

[Equation]
Peptide diphthine methyl ester + H2O <=> Peptide diphthine + Methanol

[Compounds]
* H2O (C00001, H2O)
* Methanol (C00132, CH4O)
* Peptide diphthine (C01573, C14H21N5O4R2)
* Peptide diphthine methyl ester (C21151, C15H24N5O4R2)

[Substrate-product pairs]
* Peptide diphthine / Peptide diphthine methyl ester (RC00460)
* Methanol / Peptide diphthine methyl ester (RC00461)

[Enzymes]
* methylated diphthine methylhydrolase (EC 3.1.1.97)

[Orthologs]
* diphthine methyl ester acylhydrolase (DPH7, RRT2, K17868): human DPH7; budding yeast RRT2; Arabidopsis AT5G63010
